IFIT5 (Homo sapiens): relations recorded in Comparative Toxicogenomics Database
Gene-to-gene relations here were derived automatically, often by joining two papers through a shared chemical. They need not mean that one gene acts on the other.

IFIT5 has its expression controlled by IFNA1 [PMID 20370541]; IFNA13 [PMID 20370541]; NOG [PMID 27188386].
IFIT5 is affected by (-)-epigallocatechin 3-gallate [PMID 22079256]; 17beta-estradiol [PMID 19619570, 21185374, 31614463]; 2,3,7,8-tetrachlorodibenzodioxine [PMID 19619570]; S-(1,2-dichlorovinyl)-L-cysteine [PMID 35811015]; all-trans-retinoic acid [PMID 33167477]; aristolochic acid A [PMID 33212167]; benzo[a]pyrene [PMID 17879257]; carbamazepine [PMID 25979313]; copper(II) sulfate [PMID 19549813]; cyclosporin A [PMID 20106945, 25562108]; dicrotophos [PMID 28302478]; disodium selenite [PMID 18175754]; dorsomorphin [PMID 27188386]; hydroquinone [PMID 31256213]; ivermectin [PMID 32959892]; lipopolysaccharide [PMID 28070326, 35811015]; methyl methanesulfonate [PMID 23649840]; nickel atom [PMID 24768652, 25583101]; perfluorononanoic acid [PMID 32588087]; perfluorooctanoic acid [PMID 37738295]; potassium chromate [PMID 22079256]; quercetin [PMID 21632981]; ribonucleotide; temozolomide [PMID 31758290]; thimerosal [PMID 27188386].
IFIT5 is affected by toluene [PMID 28245982]; trichostatin A [PMID 24935251]; urethane [PMID 28818685]; valproic acid [PMID 23179753, 24383497, 24935251, 25979313, 26272509, 27188386 and 1 more]; zidovudine [PMID 20370541].